TAS2R13: pathway-derived functional interactions
Reactome functional interaction network. Organism: Homo sapiens.

TAS2R13 is functionally linked, without direction, to [same complex, shared input] GNAI1, GNAI2, GNAI3, GNAT3, GNB1, GNG2.
TAS2R13 is functionally linked, without direction, to [same complex] GNB3, GNG13.
TAS2R13 is inhibited by (-) [inhibition] GPSM1, GPSM3.